Protein lipoylation via endogenous pathway in Polynucleobacter necessarius subsp. necessarius (strain STIR1)

Class: Protein modification

Sub-pathway: protein N(6)-(lipoyl)lysine from octanoyl-[acyl-carrier-protein]
Step 1 of 2: Octanoyltransferase, gene lipB (Pnec_1669), UniProt B1XSA5, EC 2.3.1.181
  octanoyl-[ACP] + L-lysyl-[protein] = N(6)-octanoyl-L-lysyl-[protein] + holo-[ACP] + H(+) [RHEA:17665]
  Location: Cytoplasm
  Evidence for the pathway: by sequence model
